MNXR119225: reaction in the MetaNetX namespace

Reaction: colitose = beta-colitopyranose
Mass and charge balanced.
Compounds:
- colitose (MNXM1106074; chebi:23360), C6H12O4, charge 0, SMILES C[C@H](O)[C@@H](O)C[C@H](O)C=O
- beta-colitopyranose (MNXM734831; metacycM:CPD-9388), C6H12O4, charge 0, SMILES C[C@@H]1O[C@H](O)[C@@H](O)C[C@@H]1O

The same reaction in each source database:
- MetaCyc RXN-15222: beta-colitopyranose => aldehydo-L-colitose
- ModelSEED rxn42980: Colitose = 3,6-dideoxy-L-xylo-hexose
